Organism: Homo sapiens
Source: UniProt location, location

Members (141):
- ABCA8, ABCC1, ABCC10, ABCC3, ABCC4, ABCC5, ADCY8, AJAP1, ALPK2, ANXA1, AQP2, AQP3, AQP4, AQP8, AQP9, ATP1A1, ATP1B3, ATP2B1, ATP2B2, ATP2C2, ATP6V0A4, ATP6V1B1, AURKA, BEST1, BEST2, BSND, CALHM1, CALHM3, CD1D, CD300LG, CD81, CHRM3, CLCN2, CLCNKA, CLCNKB, CLDN1, CLDN17, CLDN7, CXADR, DIO1, DLG1, DSTYK, ENPP1, EPPK1, ERBIN, FOLR1, FRMPD2, FXYD4, FXYD5, GPER1
- GPIHBP1, HEPH, IQGAP1, KCNC2, KCNJ10, KCNJ16, KCNQ1, LEPR, LIN7A, LIN7B, LIN7C, MAP4K2, MAP7, MEGF11, MUC20, NEDD9, NOD1, NOD2, ORAI1, OTOF, PALM, PDPN, PKD2, PLPP3, PROM2, RHBG, SCTR, SLC12A2, SLC12A6, SLC14A1, SLC16A1, SLC16A10, SLC16A12, SLC16A3, SLC16A6, SLC16A7, SLC16A8, SLC17A5, SLC19A1, SLC22A1, SLC22A2, SLC22A3, SLC22A6, SLC22A7, SLC22A8, SLC22A9, SLC26A1, SLC26A11, SLC26A7, SLC29A1
- SLC29A2, SLC2A9, SLC30A1, SLC31A1, SLC38A3, SLC39A14, SLC39A5, SLC39A8, SLC3A2, SLC40A1, SLC41A1, SLC43A2, SLC43A3, SLC46A1, SLC4A1, SLC4A10, SLC4A11, SLC4A2, SLC4A4, SLC4A5, SLC4A7, SLC4A8, SLC4A9, SLC5A3, SLC6A12, SLC6A13, SLC7A7, SLC7A8, SLC8A2, SLC9A1, SLC9A4, SLC9B2, SLCO1B1, SLCO1B3, SLCO2B1, SLCO3A1, SLCO4C1, SPEF1, TSHR, UMOD, WASF2

Category: Basolateral cell membrane